# HNRNPU-NR3C1 complex

Organism: Homo sapiens
Source: CORUM
Cell line: HeLa S3 cells
Purification: coimmunoprecipitation; ion exchange chromatography; fluorescence microscopy
Reference: PMID 9353307

The glucocorticoid receptor (GR) is a ligand-dependent transcription factor that is able to modulate gene activity by binding to its response element, interacting with other transcription factors (here = GRIP120 = hnRNP U), and contacting several accessory proteins such as coactivators.

Subunits (2):
- NR3C1 (nuclear receptor subfamily 3 group C member 1): Glucocorticoid receptor
- HNRNPU (heterogeneous nuclear ribonucleoprotein U): Heterogeneous nuclear ribonucleoprotein U

Synonyms: GR-hnRNP U complex
Functions: nucleus; regulation of DNA-templated transcription; cellular response to glucocorticoid stimulus; regulation of RNA biosynthetic process
Drugs: Using tkCAT reporter experiments in mouse Ltk- cells, it was shown that dexamethasone increases the activity of the HNRNPU-NR3C1 complex (PMID: 9353307).
